Pathway figure: Amniotic fluid stem cells to study mTOR signaling in differentiation
Paper: Amniotic fluid stem cells to study mTOR signaling in differentiation. Margit Rosner, et al. Organogenesis. 2012 Jul 1;8(3):96-100. PMC3527322, F1
Text mining of the figure suggests these Homo sapiens genes: IRS1, PDK1, MLST8, MTOR, DEPTOR, RICTOR, TSC1, TSC2, SGK1, RHEB, ULK1, ATG13, HIF1A, GRB10

Caption: Figure 1. The mTOR pathway. In mammalian cells the mTOR protein is part of two enzyme complexes, mTORC1 (containing raptor) and mTORC2 (containing rictor), with different substrates. For details see the text.
